GATAD2A (GATA zinc finger domain containing 2A)
Homo sapiens, PhosphoSitePlus regulatory sites

Protein type: Transcription factor
UniProt: Q86YP4

Modified sites with a known effect (2):
- K30 sumoylation: DVESKKIkMERGLLA | function: molecular association, regulation | process: transcription, inhibited | protein binding: HDAC1 (induced) | PMID 16738318
- K487 sumoylation: GTAPAQAkAEPTAAP | process: transcription, inhibited | PMID 16738318
